GGA3
Organism: Homo sapiens

Complexes listed under this subunit:
- RABEP1, GGA3 [PDB; PDB:1p4u]
- M6PR x4, GGA3 x4 [PDB; PDB:1juq]
- IGF2R x4, GGA3 x4 [PDB; PDB:1jpl, PDB:1lf8]